Phosphatidylethanolamine biosynthesis in Yersinia pseudotuberculosis serotype O:1b (strain IP 31758)

Class: Phospholipid metabolism

Sub-pathway: phosphatidylethanolamine from CDP-diacylglycerol
Step 2 of 2: Phosphatidylserine decarboxylase proenzyme, gene psd (YpsIP31758_3663), UniProt A7FMY9, EC 4.1.1.65
  a 1,2-diacyl-sn-glycero-3-phospho-L-serine + H(+) = a 1,2-diacyl-sn-glycero-3-phosphoethanolamine + CO2 [RHEA:20828]
  Cofactors: pyruvate
  Location: Cell membrane; Peripheral membrane protein
  Evidence for the pathway: by sequence model
